4-(2-Amino-3-hydroxyphenyl)-2,4-dioxobutanoate (cpd03356) in ModelSEED biochemistry

formula C10H8NO5, charge -1, mass 222.0; SMILES Nc1c(O)cccc1C(=O)CC(=O)C(=O)[O-]; InChIKey YCJNYHCCOXVYAF-UHFFFAOYSA-M

KEGG C05645; MetaCyc CPD-11552; ChEBI 157756; BiGG 42A3HP24DB

Formed in:
- 2-Oxoglutarate + 3-Hydroxy-L-kynurenine <=> L-Glutamate + 4-(2-Amino-3-hydroxyphenyl)-2,4-dioxobutanoate (rxn02912, EC 2.6.1.7)
- 2-Oxoglutarate + 3-Hydroxykynurenine <=> L-Glutamate + 4-(2-Amino-3-hydroxyphenyl)-2,4-dioxobutanoate (rxn21079, EC 2.6.1.7)
- Glyoxalate + 3-Hydroxykynurenine <=> Glycine + 4-(2-Amino-3-hydroxyphenyl)-2,4-dioxobutanoate (rxn55974)
- Pyruvate + 3-Hydroxykynurenine <=> L-Alanine + 4-(2-Amino-3-hydroxyphenyl)-2,4-dioxobutanoate (rxn55976)
Consumed in:
- 4-(2-Amino-3-hydroxyphenyl)-2,4-dioxobutanoate => H2O + Xanthurenate (rxn02780)